Pathway figure: Mitochondria-Targeted Nanomedicine for Enhanced Efficacy of Cancer Therapy
Paper: Mitochondria-Targeted Nanomedicine for Enhanced Efficacy of Cancer Therapy. Yan Gao, et al. Front Bioeng Biotechnol. 2021;9:720508. PMC8418302, F2

Caption: Schematic representation of the assembly of TPH/PTX nanomicelles and the transporting pathway in vivo of TPH/PTX nanomicelles. Reproduced with permission from . Copyright (2020) BMC.
